MNXR131927: reaction in the MetaNetX namespace

Reaction: 17beta-estradiol 17-O-(beta-D-glucuronate) [side 1] = 17beta-estradiol 17-O-(beta-D-glucuronate) [side 2]
Mass and charge balanced. Transport between compartments.
Compounds:
- 17beta-estradiol 17-O-(beta-D-glucuronate) (MNXM1107146; chebi:82961), C24H31O8, charge -1, SMILES C[C@]12CC[C@@H]3C4=C(C=C(O)C=C4)CC[C@H]3[C@@H]1CC[C@@H]2O[C@@H]1O[C@H](C(=O)[O-])[C@@H](O)[C@H](O)[C@H]1O

The same reaction in each source database:
- Rhea 72691: 17beta-estradiol 17-O-(beta-D-glucuronate)(out) = 17beta-estradiol 17-O-(beta-D-glucuronate)(in)
- SABIO-RK 13300: 17beta-Estradiol 17-(beta-D-glucuronide) [inside] <=> 17beta-Estradiol 17-(beta-D-glucuronide) [outside]
